SF3B2 (Homo sapiens): relations recorded in Comparative Toxicogenomics Database
Pathway Commons computed the links between genes from records about chemicals. Many just mean that two genes share a chemical or a treatment in the cited papers.

SF3B2 has its state changed by OGA.
SF3B2 is affected by 2,2',4,4'-Tetrabromodiphenyl ether [PMID 31675489]; FR900359 [PMID 37730182]; Glyphosate [PMID 35377194]; T-2 toxin [PMID 34581912]; Yessotoxin [PMID 30679557]; benzo[a]pyrene [PMID 27901495]; bis(2-chloroethyl) sulfide [PMID 19845377]; bisphenol A [PMID 31675489, 34186270]; cobalt dichloride [PMID 19376846]; coumarin [PMID 35688186]; cyclosporin A [PMID 25562108]; doxorubicin [PMID 29803840]; enzyme inhibitor [PMID 23301498]; hexadecanoic acid [PMID 28073184]; hinokiflavone [PMID 28884683]; ivermectin [PMID 32959892]; ribonucleotide; temozolomide [PMID 31758290]; valproic acid [PMID 29154799].